Possible Homo sapiens genes, matched automatically to the figure's text: PPARD, FGF21, CYP7A1
Possible Mus musculus genes, matched automatically to the figure's text: Ppard, Fgf21, Cyp7a1

Caption: Schematic diagram. PPARD and PPARA agonists induce Fgf21 to activate JNK signaling pathway in hepatocytes, subsequently suppressing the transcription of Cyp7a1, which is independent from FXR/Shp pathway. Cartoon was created with BioRender.com . FXR, Farnesoid X receptor; JNK, c-Jun N-terminal kinase; PPARD, peroxisome proliferator–activated receptor delta; PPARA, peroxisome proliferator–activated receptor alpha; Shp, small heterodimer partner.
Paper: Selective PPARδ agonist seladelpar suppresses bile acid synthesis by reducing hepatocyte CYP7A1 via the fibroblast growth factor 21 signaling pathway. Tetsuya Kouno, et al. J Biol Chem. 2022 Jul;298(7):102056. PMC9214809, F8
Pathway figure: Selective PPARD agonist seladelpar suppresses bile acid synthesis by reducing hepatocyte CYP7A1 via the fibroblast growth factor 21 signaling pathway
